MNXR109570: fluorene,NADH:oxygen oxidoreductase

Reaction: NADH (MNXM10) + H(+) (MNXM1) + fluorene (MNXM2827) + O2 (MNXM735438) = 9H-fluoren-9-ol (MNXM1904) + NAD(+) (MNXM8) + H2O (WATER)
Mass and charge balanced.
Compounds:
- NADH (MNXM10; chebi:57945), C21H27N7O14P2, charge -2, SMILES NC(=O)C1=CN([C@@H]2O[C@H](COP(=O)([O-])OP(=O)([O-])OC[C@H]3O[C@@H](N4C=NC5=C4N=CN=C5N)[C@H](O)[C@@H]3O)[C@@H](O)[C@H]2O)C=CC1
- H(+) (MNXM1; mnx:PROTON), H, charge 1, SMILES [H+]
- fluorene (MNXM2827; chebi:28266), C13H10, charge 0, SMILES C1=CC=C2C(=C1)CC1=CC=CC=C12
- O2 (MNXM735438; chebi:15379), O2, charge 0, SMILES O=O
- 9H-fluoren-9-ol (MNXM1904; chebi:16904), C13H10O, charge 0, SMILES OC1C2=CC=CC=C2C2=C1C=CC=C2
- NAD(+) (MNXM8; chebi:57540), C21H26N7O14P2, charge -1, SMILES NC(=O)C1=CC=C[N+]([C@@H]2O[C@H](COP(=O)([O-])OP(=O)([O-])OC[C@H]3O[C@@H](N4C=NC5=C4N=CN=C5N)[C@H](O)[C@@H]3O)[C@@H](O)[C@H]2O)=C1
- H2O (WATER; mnx:WATER), H2O, charge 0, SMILES [H]O[H]
EC numbers: 1.14.-.-; 1.14.12.-; 1.14.12.12 (naphthalene 1,2-dioxygenase); 1.14.13

The same reaction in each source database:
- KEGG R05422 (fluorene,NADH:oxygen oxidoreductase): Fluorene + Oxygen + NADH + H+ <=> Fluoren-9-ol + NAD+ + H2O
- MetaCyc FLUORENE-OXYGENASE-RXN: fluorene + dioxygen + NADH + H+ => 9-fluorenol + H2O + NAD+
- ModelSEED rxn11654 (fluorene,NADH:oxygen oxidoreductase; R05422): NADH + O2 + H+ + Fluorene = H2O + NAD + 9-Fluorenol
